# Deafness, Autosomal Recessive 12
Organism: Homo sapiens
Source: DisGeNet, disease

Members (2):
ATP2B2, CDH23